Pathway: L-valine biosynthesis
Organism: Saccharolobus islandicus (strain Y.G.57.14 / Yellowstone #1) (Sulfolobus islandicus)

Class: Amino-acid biosynthesis

Sub-pathway: L-valine from pyruvate
Step 2 of 4: Ketol-acid reductoisomerase (NADP(+)), gene ilvC (YG5714_1559), UniProt C3NET2, EC 1.1.1.86
  (2R)-2,3-dihydroxy-3-methylbutanoate + NADP(+) = (2S)-2-acetolactate + NADPH + H(+) [RHEA:22068]
  (2R,3R)-2,3-dihydroxy-3-methylpentanoate + NADP(+) = (S)-2-ethyl-2-hydroxy-3-oxobutanoate + NADPH + H(+) [RHEA:13493]
  Cofactors: Mg(2+)
  Function: Involved in the biosynthesis of branched-chain amino acids (BCAA). Catalyzes an alkyl-migration followed by a ketol-acid reduction of (S)-2-acetolactate (S2AL) to yield (R)-2,3-dihydroxy-isovalerate. In the isomerase reaction, S2AL is rearranged via a Mg-dependent methyl migration to produce 3-hydroxy-3-methyl-2-ketobutyrate (HMKB). In the reductase reaction, this 2-ketoacid undergoes a metal-dependent reduction by NADPH to yield (R)-2,3-dihydroxy-isovalerate.
  Evidence for the pathway: by sequence model
Step 3 of 4: Dihydroxy-acid dehydratase, gene ilvD (YG5714_2395), UniProt C3N9R7, EC 4.2.1.9
  (2R)-2,3-dihydroxy-3-methylbutanoate => 3-methyl-2-oxobutanoate + H2O [RHEA:24809]
  (2R,3R)-2,3-dihydroxy-3-methylpentanoate => (S)-3-methyl-2-oxopentanoate + H2O [RHEA:27694]
  Cofactors: [2Fe-2S] cluster, Mg(2+)
  Evidence for the pathway: by sequence model
